Phosphatidylglycerol biosynthesis in Pseudomonas fluorescens

Class: Phospholipid metabolism

Sub-pathway: phosphatidylglycerol from CDP-diacylglycerol
Step 1 of 2: CDP-diacylglycerol--glycerol-3-phosphate 3-phosphatidyltransferase, gene pgsA, UniProt P45419, EC 2.7.8.5
  a CDP-1,2-diacyl-sn-glycerol + sn-glycerol 3-phosphate = a 1,2-diacyl-sn-glycero-3-phospho-(1'-sn-glycero-3'-phosphate) + CMP + H(+) [RHEA:12593]
  Location: Cell membrane; Multi-pass membrane protein
